A KEGG ortholog group

Reactions catalysed
  ATP + Cytidine <=> ADP + CMP (R00513)

Pathways
  Pyrimidine metabolism (map00240)
  Metabolic pathways (map01100)
  Nucleotide metabolism (map01232)

Functional classification
  Enzymes > 2. Transferases > 2.7  Transferring phosphorus-containing groups > 2.7.1  Phosphotransferases with an alcohol group as acceptor > 2.7.1.213  this ortholog

This ortholog is cytidine kinase.
KEGG ortholog K21057
EC: 2.7.1.213

Cross-references
  COG: COG0524
  GO: 0043771

References
  Aono R et al. A pentose bisphosphate pathway for nucleoside degradation in Archaea. Nat Chem Biol 11:355-60 (2015) doi:10.1038/nchembio.1786
